MAPK signaling pathway
Anti-Allergic and Anti-Inflammatory Signaling Mechanisms of Natural Compounds/Extracts in In Vitro System of RBL-2H3 Cell: A Systematic Review. Tekan S. Rana, et al. Cells. 2024 Aug;13(16). PMC11353167, F2

MAPK signaling pathway. Created with BioRender.com

Automatic matches of the figure's words to Homo sapiens gene names (unchecked): RHO, CDC42, RAC1, ELK1, HBP1, ATF2, JUND, JUNB
